# Phosphatidylcholine Biosynthesis PC(11D5/9D5) (SMP0030254, PW031136)

Organism: Homo sapiens
Category: Metabolite Pathway / Metabolic

## Summary
Phosphatidylcholines (PC) are a class of phospholipids that incorporate a phosphocholine headgroup into a diacylglycerol backbone. They are the most abundant phospholipid in eukaryotic cell membranes and has both structural and signalling roles. In eukaryotes, there exist two phosphatidylcholine biosynthesis pathways: the Kennedy pathway and the methylation pathway. The Kennedy pathway begins with the direct phosphorylation of free choline into phosphocholine followed by conversion into CDP-choline and subsequently phosphatidylcholine. It is the major synthesis route in animals. The methylation pathway involves the 3 successive methylations of phosphatidylethanolamine to form phosphatidylcholine. The first reaction of the Kennedy pathway involves the cytosol-localized enzyme choline/ethanolamine kinase catalyzing the conversion of choline into phosphocholine. Second, choline-phosphate cytidylyltransferase, localized to the endoplasmic reticulum membrane, catalyzes the conversion of phosphocholine to CDP-choline. Last, choline/ethanolaminephosphotransferase catalyzes phosphatidylcholine biosynthesis from CDP-choline. It requires either magnesium or manganese ions as cofactors. A parallel Kennedy pathway forms phosphatidylethanolamine from ethanolamine - the only difference being a different enzyme, ethanolamine-phosphate cytidylyltransferase, catalyzing the second step. Phosphatidylethanolamine is also synthesized from phosphatidylserine in the mitochondrial membrane by phosphatidylserine decarboxylase. Phosphatidylethanolamine funnels into the methylation pathway in which phosphatidylethanolamine N-methyltransferase (PEMT) then catalyzes three sequential N-methylation steps to convert phosphatidylethanolamine to phosphatidylcholine. PEMT uses S-adenosyl-L-methionine as a methyl donor.

## Reactions
1. PS(11D5/9D5) => PE(11D5/9D5) + Carbon dioxide; catalysed by Phosphatidylserine decarboxylase proenzyme (PISD)
2. PE(11D5/9D5) + S-Adenosylmethionine => S-Adenosylhomocysteine + PE-NMe(11D5/9D5); catalysed by Phosphatidylethanolamine N-methyltransferase (PEMT)
3. PE-NMe(11D5/9D5) + S-Adenosylmethionine => PE-NMe2(11D5/9D5) + S-Adenosylhomocysteine; catalysed by Phosphatidylethanolamine N-methyltransferase (PEMT); EC 2.1.1.71
4. PE-NMe2(11D5/9D5) + S-Adenosylmethionine => S-Adenosylhomocysteine + PC(11D5/9D5); catalysed by Phosphatidylethanolamine N-methyltransferase (PEMT); EC 2.1.1.71
5. Ethanolamine + Adenosine triphosphate => Adenosine diphosphate + Hydrogen Ion + O-Phosphoethanolamine; catalysed by Choline kinase alpha (CHKA); EC 2.7.1.82
6. Cytidine triphosphate + O-Phosphoethanolamine => CDP-Ethanolamine + Pyrophosphate; catalysed by Ethanolamine-phosphate cytidylyltransferase (PCYT2); EC 2.7.7.14
7. CDP-Ethanolamine + DG(11D5/9D5/0:0) => Cytidine monophosphate + PE(11D5/9D5); catalysed by Choline/ethanolaminephosphotransferase 1 (CEPT1)
8. Choline + Adenosine triphosphate => Adenosine diphosphate + Phosphorylcholine; catalysed by Choline kinase alpha (CHKA)
9. Cytidine triphosphate + Phosphorylcholine => CDP-Choline + Pyrophosphate; catalysed by Choline-phosphate cytidylyltransferase A (PCYT1A); EC 2.7.7.15
10. DG(11D5/9D5/0:0) + CDP-Choline => Cytidine monophosphate + Hydrogen Ion + PC(11D5/9D5); catalysed by Choline/ethanolaminephosphotransferase 1 (CEPT1)

## Proteins
Phosphatidylethanolamine N-methyltransferase (PEMT, Q9UBM1); Phosphatidylserine decarboxylase proenzyme (PISD, Q9UG56); Ethanolamine-phosphate cytidylyltransferase (PCYT2, Q99447); Choline/ethanolaminephosphotransferase 1 (CEPT1, Q9Y6K0); Choline kinase alpha (CHKA, P35790); Choline-phosphate cytidylyltransferase A (PCYT1A, P49585)

## Metabolites
Adenosine diphosphate; Adenosine triphosphate; CDP-Choline; CDP-Ethanolamine; Carbon dioxide; Choline; Cytidine monophosphate; Cytidine triphosphate; DG(11D5/9D5/0:0); Ethanolamine; Hydrogen Ion; O-Phosphoethanolamine; PC(11D5/9D5); PE(11D5/9D5); PE-NMe(11D5/9D5); PE-NMe2(11D5/9D5); PS(11D5/9D5); Phosphorylcholine; Pyrophosphate; S-Adenosylhomocysteine; S-Adenosylmethionine

## References
PMID 19915674, PMID 22791820, PMID 10893425, PMID 24387990, PMID 24387991, PMID 7918629, PMID 9083101, PMID 14702039